# BCR/ABL (ABL proto-oncogene 1, non-receptor tyrosine kinase)

Organism: Homo sapiens
Source: PhosphoSitePlus kinase-substrate dataset
Notation: residue and position, then seven residues on each side, with modifiable residues in lower case

Substrates (10):
- RAD52 (RAD52 DNA repair protein): Y104 DLNNGKFyVGVCAFV in Rad52_Rad22 (in vivo)
- LASP1 (LIM and SH3 protein 1): Y171 IPtsAPVyQQPQQQP (in vivo)
- CRKL (CRK like proto-oncogene, adaptor protein): Y207 IPEPAHAyAQPQttt (in vivo and in vitro)
- BCR (BCR activator of RhoGEF and GTPase): Y177 ADAEKPFyVNVEFHH (in vitro); Y360 VsPsPttyRMFRDKS (in vivo and in vitro); Y328 FEDCGGGytPDCSSN (in vivo); Y283 yQPyQsIyVGGMMEG (in vitro)
- RHOA (ras homolog family member A): Y66 DtAGQEDyDRLRPLS in Ras (in vivo); Y34 kDQFPEVyVPTVFEN in Ras (in vivo)
- GRB2 (growth factor receptor bound protein 2): Y209 TGMFPRNyVtPVNrN (in vivo)
- CHCHD2 (coiled-coil-helix-coiled-coil-helix domain containing 2): Y99 PARPDITyQEPQGTQ (in vivo)
- RAD51 (RAD51 recombinase): Y315 EtRICKIyDSPCLPE in Rad51 (in vivo)
- ABL1 (ABL proto-oncogene 1, non-receptor tyrosine kinase): Y257 GGQyGEVyEGVWKKy in PK_Tyr_Ser-Thr (in vivo); Y253 HKLGGGQyGEVyEGV in PK_Tyr_Ser-Thr (in vivo); Y232 VyGVsPNyDKWEMER (in vivo)
- SMAD4 (SMAD family member 4): Y301 MPPHPGHyWPVHNEL (in vivo); Y195 NRASTETyStPALLA (in vivo); Y322 SNHPAPEyWCSIAYF (in vivo)
